PDCB5, glucan endo-1,3-beta-glucosidase-like protein 1 (Arabidopsis thaliana)

Lipid-related gene in the LIPID MAPS Proteome Database (LMP010919). Gene ID 824979. UniProt Q9M2K6.

Synonyms: plasmodesmata callose-binding protein 5
Alternate names: glucan endo-1,3-beta-glucosidase-like protein 1
Summary: Encodes a member of the X8-GPI family of proteins. It localizes to the plasmodesmata and is predicted to bind callose.
Ptm: Contains two additional disulfide bonds. {ECO:0000250}.
Subcellular Location: Cell membrane {ECO:0000269 PubMed:19223515}; Lipid-anchor, GPI-anchor {ECO:0000269 PubMed:19223515}. Cell junction, plasmodesma {ECO:0000269 PubMed:19223515}.
Domains: X8 domain